L-valine biosynthesis in Chloroflexus aggregans (strain MD-66 / DSM 9485)

Class: Amino-acid biosynthesis

Sub-pathway: L-valine from pyruvate
Step 2 of 4: Ketol-acid reductoisomerase (NADP(+)), gene ilvC (Cagg_1242), UniProt B8G7X1, EC 1.1.1.86
  (2R)-2,3-dihydroxy-3-methylbutanoate + NADP(+) = (2S)-2-acetolactate + NADPH + H(+) [RHEA:22068]
  (2R,3R)-2,3-dihydroxy-3-methylpentanoate + NADP(+) = (S)-2-ethyl-2-hydroxy-3-oxobutanoate + NADPH + H(+) [RHEA:13493]
  Cofactors: Mg(2+)
  Evidence for the pathway: by sequence model
Step 3 of 4: Dihydroxy-acid dehydratase, gene ilvD (Cagg_1109), UniProt B8G762, EC 4.2.1.9
  (2R)-2,3-dihydroxy-3-methylbutanoate => 3-methyl-2-oxobutanoate + H2O [RHEA:24809]
  (2R,3R)-2,3-dihydroxy-3-methylpentanoate => (S)-3-methyl-2-oxopentanoate + H2O [RHEA:27694]
  Cofactors: [2Fe-2S] cluster, Mg(2+)
  Function: Functions in the biosynthesis of branched-chain amino acids. Catalyzes the dehydration of (2R,3R)-2,3-dihydroxy-3-methylpentanoate (2,3-dihydroxy-3-methylvalerate) into 2-oxo-3-methylpentanoate (2-oxo-3-methylvalerate) and of (2R)-2,3-dihydroxy-3-methylbutanoate (2,3-dihydroxyisovalerate) into 2-oxo-3-methylbutanoate (2-oxoisovalerate), the penultimate precursor to L-isoleucine and L-valine, respectively.
  Evidence for the pathway: by sequence model
